# mediator of RNA polymerase II transcription subunit 16, fungi type
KEGG ortholog K15160
Symbol: SIN4, MED16

Functional classification
  KEGG Orthology (KO) > Brite Hierarchies > Protein families: genetic information processing > Transcription machinery
  Transcription machinery > Eukaryotic type > RNA polymerase II system > Mediator complex > Tail

Genes in model organisms
  Saccharomyces cerevisiae (budding yeast): SIN4

References
  Nair D et al. Mediator and TFIIH govern carboxyl-terminal domain-dependent transcription in yeast extracts. J Biol Chem 280:33739-48 (2005) doi:10.1074/jbc.M506067200
